Dnase1l2 (MGI:MGI:1913955)
Organism: Mus musculus
Type: Gene Ontology causal activity model

Annotated activities:
- Dnase1l2 has DNA nuclease activity [curator inference: PMID 21307874]
- Dnase1l2 acts causally upstream of or within DNA catabolic process (occurs in hair shaft) [mutant phenotype: PMID 21307874]
- Dnase1l2 acts causally upstream of or within hair follicle development [mutant phenotype: PMID 21307874]
- Dnase1l2 acts causally upstream of or within corneocyte development [mutant phenotype: PMID 21307874]
- Dnase1l2 acts causally upstream of or within DNA catabolic process (occurs in corneocyte) [mutant phenotype: PMID 21307874]
- Dnase1l2 acts causally upstream of or within DNA catabolic process (occurs in nail) [mutant phenotype: PMID 21307874]